# anaerobilin synthase
EC 2.1.1.342
Class: Transferases > Transferring one-carbon groups > Methyltransferases
Systematic name: S-adenosyl-L-methionine:protoheme C-methyltransferase (anaerobilin-producing)
Also called: chuW (gene name)

[Reaction]
- 2 S-adenosyl-L-methionine + protoheme + 2 reduced flavodoxin = S-adenosyl-L-homocysteine + L-methionine + 5'-deoxyadenosine + anaerobilin + Fe2+ + 2 oxidized flavodoxin

[Reactions in KEGG]
- 2 S-Adenosyl-L-methionine + Heme + 2 Reduced flavodoxin <=> S-Adenosyl-L-homocysteine + L-Methionine + 5'-Deoxyadenosine + Anaerobilin + Fe2+ + 2 Oxidized flavodoxin (R11700)

[Substrates]
- S-adenosyl-L-methionine; protoheme; reduced flavodoxin

[Products]
- S-adenosyl-L-homocysteine; L-methionine; 5'-deoxyadenosine; anaerobilin; Fe2+; oxidized flavodoxin

[Comment]
- The enzyme, studied from the bacterium Escherichia coli O157:H7, is a radical SAM (AdoMet) enzyme that is involved in heme degradation and iron utilization under anaerobic conditions. The enzyme uses two SAM molecules for the reaction. The first molecule is used to generate a 5'-deoxyadenosyl radical, which abstracts a hydrogen atom from the methyl group of the second SAM molecule. The newly formed methylene radical attacks the substrate, causing a rearrangement of the porphyrin ring that results in the liberation of iron.

[Orthologs]
- anaerobilin synthase (chuW, K21936)

[History]
- EC 2.1.1.342 created 2017

[References]
- LaMattina JW et al. Radical new paradigm for heme degradation in Escherichia coli O157:H7. Proc Natl Acad Sci U S A 113:12138-12143 (2016) PMID:27791000
- LaMattina JW et al. Anaerobic Heme Degradation: ChuY Is an Anaerobilin Reductase That Exhibits Kinetic Cooperativity. Biochemistry 56:845-855 (2017) PMID:28045510
